3-oxo-(8Z)-tetradecenoyl-CoA + CoA = (6Z)-dodecenoyl-CoA + acetyl-CoA
Rhea reaction RHEA:84455

Left side:
- 3-oxo-(8Z)-tetradecenoyl-CoA [3-oxo-(8Z)-tetradecenoyl-CoA(4−)]: CHEBI:233833; formula C35H54N7O18P3S, charge -4; SMILES CCCCC/C=C\CCCCC(=O)CC(=O)SCCNC(=O)CCNC(=O)[C@H](O)C(C)(C)COP(=O)([O-])OP(=O)([O-])OC[C@H]1O[C@@H](n2cnc3c(N)ncnc32)[C@H](O)[C@@H]1OP(=O)([O-])[O-]
- CoA [coenzyme A(4−)]: CHEBI:57287; formula C21H32N7O16P3S, charge -4; SMILES CC(C)(COP(=O)([O-])OP(=O)([O-])OC[C@H]1O[C@@H](n2cnc3c(N)ncnc32)[C@H](O)[C@@H]1OP(=O)([O-])[O-])[C@@H](O)C(=O)NCCC(=O)NCCS
Right side:
- (6Z)-dodecenoyl-CoA [(6Z)-dodecenoyl-CoA(4−)]: CHEBI:233834; formula C33H52N7O17P3S, charge -4; SMILES CCCCC/C=C\CCCCC(=O)SCCNC(=O)CCNC(=O)[C@H](O)C(C)(C)COP(=O)([O-])OP(=O)([O-])OC[C@H]1O[C@@H](n2cnc3c(N)ncnc32)[C@H](O)[C@@H]1OP(=O)([O-])[O-]
- acetyl-CoA [acetyl-CoA(4−)]: CHEBI:57288; formula C23H34N7O17P3S, charge -4; SMILES CC(=O)SCCNC(=O)CCNC(=O)[C@H](O)C(C)(C)COP(=O)([O-])OP(=O)([O-])OC[C@H]1O[C@@H](n2cnc3c(N)ncnc32)[C@H](O)[C@@H]1OP(=O)([O-])[O-]
Reaction SMILES (left to right): CCCCC/C=C\CCCCC(=O)CC(=O)SCCNC(=O)CCNC(=O)[C@H](O)C(C)(C)COP(=O)([O-])OP(=O)([O-])OC[C@H]1O[C@@H](N2C=NC3=C2N=CN=C3N)[C@H](O)[C@@H]1OP(=O)([O-])[O-].CC(C)(COP(=O)([O-])OP(=O)([O-])OC[C@H]1O[C@@H](N2C=NC3=C2N=CN=C3N)[C@H](O)[C@@H]1OP(=O)([O-])[O-])[C@@H](O)C(=O)NCCC(=O)NCCS>>CCCCC/C=C\CCCCC(=O)SCCNC(=O)CCNC(=O)[C@H](O)C(C)(C)COP(=O)([O-])OP(=O)([O-])OC[C@H]1O[C@@H](N2C=NC3=C2N=CN=C3N)[C@H](O)[C@@H]1OP(=O)([O-])[O-].CC(=O)SCCNC(=O)CCNC(=O)[C@H](O)C(C)(C)COP(=O)([O-])OP(=O)([O-])OC[C@H]1O[C@@H](N2C=NC3=C2N=CN=C3N)[C@H](O)[C@@H]1OP(=O)([O-])[O-]
Status: preliminary, chemically balanced.
Gene Ontology function: GO:0003988 acetyl-CoA C-acyltransferase activity
Comment: Inferred from experimental evidence in parent RHEA:78899.
Specific form of: a long-chain fatty acyl-CoA + acetyl-CoA = a long-chain 3-oxo-fatty acyl-CoA + CoA (RHEA:78899)

Enzymes curated in Swiss-Prot (6 proteins, 6 organisms):
- Bos taurus (Bovine): HADHB, Trifunctional enzyme subunit beta, mitochondrial (O46629; physiological direction left-to-right; by similarity)
- Homo sapiens (Human): HADHB, Trifunctional enzyme subunit beta, mitochondrial (P55084; physiological direction left-to-right; curator inference; PMID:1550553, PMID:38372965)
- Macaca fascicularis (Crab-eating macaque) (Cynomolgus monkey): HADHB, Trifunctional enzyme subunit beta, mitochondrial (Q8HXX4; physiological direction left-to-right; by similarity)
- Mus musculus (Mouse): Hadhb, Trifunctional enzyme subunit beta, mitochondrial (Q99JY0; physiological direction left-to-right; by similarity)
- Pan troglodytes (Chimpanzee): HADHB, Trifunctional enzyme subunit beta, mitochondrial (Q5R1W7; physiological direction left-to-right; by similarity)
- Rattus norvegicus (Rat): Hadhb, Trifunctional enzyme subunit beta, mitochondrial (Q60587; physiological direction left-to-right; by similarity)

Literature: PMID:26474213
